A tailoring enzyme of natural product biosynthesis.

Organism: Amycolatopsis orientalis HCCB10007 (ATCC43491)
Cluster: vancomycin (MIBiG BGC0000455)
Cofactors: FAD

Reaction 1: halogenation. Chlorinates bht 2 and bht 6 of vancomycin. The bond to the PCP domain of module 2 of the vancomycin NRPS might be important for the reaction. There is no study on the substrate specificity for the second chlorination reaction in vancomycin biosynthesis on bht 6 so far.
  CC(C)C[C@@H](N)C(=O)N[C@@H](C=O)[C@@H](O)c1ccc(O)cc1 => CC(C)C[C@@H](N)C(=O)N[C@@H](C=O)[C@@H](O)c1ccc(O)c(Cl)c1 [intermediate]
  reaction SMARTS: [#6:3]-[#6:2](-[#6:1])-[#6:4]-[#6@@H:5](-[#7:6])-[#6:7](=[O:8])-[#7:9]-[#6@@H:10](-[#6:11]=[O:12])-[#6@@H:13](-[#8:14])-[c:15]1[c:22][c:20][c:18](-[#8:19])[c:17][c:16]1>>[#6:1]-[#6:2](-[#6:3])-[#6:4]-[#6@@H:5](-[#7:6])-[#6:7](=[O:8])-[#7:9]-[#6@@H:10](-[#6:11]=[O:12])-[#6@@H:13](-[#8:14])-[c:15]1[c:16][c:17][c:18](-[#8:19])[c:20]([Cl])[c:22]1
  evidence: Chemical probe; doi:10.1039/D0CC07421G

References: doi:10.1186/1471-2164-15-363, doi:10.1039/D0CC07421G, doi:10.1039/C4OB00474D

The enzyme is VhaA, Flavin-dependent halogenase (MITE MITE0000040; uniprot UPI000003CAA4, genpept AEI58871.1).